Curated chemical-gene interactions, Comparative Toxicogenomics Database
Organism: Homo sapiens

The compound results in decreased expression of mRNA:
- ANGPT1, ANGPTL1, ANXA9, AOX1, ARHGAP29, CACNA2D3, COL14A1, COLEC12, EPHA3, EPHB6, ETV5, FABP4, FAIM2, FOXD1, GATA3, HGF, HPGD, INSM1, LIFR, MAPRE2, MBTD1, MEOX2, MTA2, NAALADL2, NFASC, NPR2, PI4KA, PTGER3, RORC, SH2D1A, TSPAN2, VCAN, ZNF559 (PMID 17070997)
- PTGIS, PTGS1 (PMID 17175104)
- IL1A (PMID 32816093)
- TIMP3 (PMID 16580899)

The compound results in increased expression of mRNA:
- ANXA3, C3, CCL2, CDH3, CLU, CRISP3, DEFB4A, FLNB, IL1RN, IL6, LMX1A, MAL, NPAS3, PML, RNF144B, SCD, SERPINA3, SOCS3, SOD2, STAT3, TEAD4, TMPRSS4, TNC (PMID 17070997)
- CXCL8, MMP1, MMP3, PLAT (PMID 16580899)
- PTGS2 (PMID 16678543)
- SLPI (PMID 32816093)

The compound affects the expression of mRNA:
- ADAMTS8, ADGRF1, ADGRG6, AFDN, ALOX15B, ANXA1, CDH2, CDSN, CEACAM1, CX3CL1, CXCL1, DSC1, FAF1, FRZB, IL1A, ITGBL1, KLF12, MEF2C, NLF1, NOS1, NQO1, PLA2G2A, POSTN, PRRX1, RASA1, TFRC, TRIM17 (PMID 17070997)
- MR1 (PMID 25811541)

The compound results in decreased activity of protein:
- CYP1A2 (PMID 18816299)
- PTGS1 (PMID 16141368)
- PTGS2 (PMID 17070997)

The compound results in increased expression of protein:
- IL6, SOCS3 (PMID 17070997)
- TAC1 (PMID 16449370)

The compound analog results in decreased activity of protein:
- PTGS1 (PMID 16141368)

The compound results in decreased expression of protein:
- TNF (PMID 17878525)

Interactions in context:
- the compound inhibits the reaction [CYP1A2 protein results in increased metabolism of Caffeine] (PMID 16934051)
- the compound inhibits the reaction [CYP1A2 protein results in increased metabolism of tizanidine] (PMID 15834531, 16934051)
- the compound inhibits the reaction [IL1B results in increased activity of EDNRB] (PMID 12126971)
- the compound inhibits the reaction [IL1B protein results in increased activity of PTGS2 protein] (PMID 15705740)
- the compound promotes the reaction [Aspirin inhibits the reaction [[lipopolysaccharide, Escherichia coli O111 B4 co-treated with IL1B protein] results in increased abundance of Dinoprostone]] (PMID 14762100)
- the compound promotes the reaction [nitroaspirin inhibits the reaction [[lipopolysaccharide, Escherichia coli O111 B4 co-treated with IL1B protein] results in increased abundance of Dinoprostone]] (PMID 14762100)
- tert-Butylhydroperoxide inhibits the reaction [the compound inhibits the reaction [IL1B protein results in increased activity of PTGS2 protein]] (PMID 15705740)
- PTGS2 promoter SNP results in increased susceptibility to the compound (PMID 16678543)
- [the compound results in decreased activity of PTGS2 protein] which results in decreased abundance of Dinoprostone (PMID 12417326)

Effects on cell and tissue processes:
- the compound inhibits the reaction [Hydrogen Peroxide results in increased apoptotic DNA fragmentation], in Pharynx, Mucous Membrane, Cells, Cultured (PMID 16827136)
- the compound results in decreased cell differentiation, in Umbilical Veins, Endothelial Cells, Cells, Cultured (PMID 11586092)
- the compound results in decreased cell population proliferation, in Umbilical Veins, Endothelial Cells, Cells, Cultured (PMID 11586092)
- the compound results in decreased cell population proliferation, in Endometrium, Cell Line, Tumor (PMID 17316360)
- the compound results in decreased cellular response to cisplatin, in A549 Cells (PMID 33785417)
- the compound results in decreased cellular response to toxic substance, in Cardiovascular System (PMID 16934051)
- [sodium arsenite affects lactone metabolic process] which results in increased abundance of the compound, in Hep G2 Cells (PMID 38734222)
- the compound inhibits the reaction [Aspirin results in increased lipoxin A4 biosynthetic process], in Neutrophils, Human Umbilical Vein Endothelial Cells, Cells, Cultured (PMID 14762100)
- the compound inhibits the reaction [nitroaspirin results in increased lipoxin A4 biosynthetic process], in Neutrophils, Human Umbilical Vein Endothelial Cells, Cells, Cultured (PMID 14762100)
- the compound inhibits the reaction [Aspirin inhibits the reaction [[lipopolysaccharide, Escherichia coli O111 B4 co-treated with IL1B protein] results in increased positive regulation of leukocyte adhesion to vascular endothelial cell]], in Neutrophils, Human Umbilical Vein Endothelial Cells, Cells, Cultured (PMID 14762100)
- the compound inhibits the reaction [nitroaspirin inhibits the reaction [[lipopolysaccharide, Escherichia coli O111 B4 co-treated with IL1B protein] results in increased positive regulation of leukocyte adhesion to vascular endothelial cell]], in Neutrophils, Human Umbilical Vein Endothelial Cells, Cells, Cultured (PMID 14762100)
- the compound promotes the reaction [tizanidine results in decreased regulation of blood pressure], in Cardiovascular System (PMID 16934051)
- the compound results in increased regulation of blood pressure, in Blood Vessels (PMID 12152004)
- the compound results in increased regulation of blood pressure, in Cardiovascular System (PMID 16772765)
- the compound results in decreased renal sodium excretion, in Urine (PMID 12152004)

Compound: rofecoxib (MeSH C116926)
